CDK5RAP2 (Homo sapiens): relations recorded in PhosphoSitePlus

CDK5RAP2 has its phosphorylation controlled by LRRK1 [PMID 26192437].